Candidate Homo sapiens genes, from OCR of the figure and alias matching: OAT, AHR, SRC, TF

Caption: Examples of molecular mechanisms underlying the effects of uremic toxins on various cells, with focus on the aryl hydrocarbon receptor signaling (AHR) pathway. Indolic uremic solutes and kynurenine, all tryptophan metabolites, are agonists of the AHR pathway. These solutes enter cells through the organic anion transport channel (OAT) in target cells. Upon binding to the cytosolic AHR protein, the ligand-bound AHR (represented as a red circle on AHR) elicits distinct signaling cascades in various cell types. In endothelial cells, AHR activation regulates cell permeability through Src and prothrombotic propensity through tissue factor (TF) activation or through p38 mitogen-activated protein kinase (MAPK) signaling. AHR activation in vSMCs induces thrombosis through TF stabilization and by activating the NF-κB pathway. In macrophages, AHR induces a proinflammatory state by increasing reactive oxygen species, and through the NF-κB-MAPK signaling cascade.
Paper: Molecular Mechanisms Underlying the Cardiovascular Toxicity of Specific Uremic Solutes. Jonathan D. Ravid, et al. Cells. 2020 Sep;9(9):2024. PMC7565564, F2
Pathway figure: Examples of molecular mechanisms underlying the effects of uremic toxins on various cells, with focus on the aryl hydrocarbon receptor signaling (AHR) pathway
